Fatty Acid Metabolism in Mycobacterium tuberculosis H37Rv (part 2 of 2)
Subsystem of iEK1008, a genome-scale metabolic model of Mycobacterium tuberculosis H37Rv. It holds 92 reactions and 137 genes.

64. AACPS10
   Acyl carrier protein + ATP + 10-methylstearic acid => AMP + 10methyl stearyoyl-ACP + Diphosphate  (cytosol)
   MetaNetX MNXR95139

65. Malonyl-CoA-ACP transacylase (MCOATA), EC 2.3.1.85, 2.3.1.86, 2.3.1.0, 2.3.1.39, 2.3.1.-
   Acyl carrier protein + Malonyl CoA <=> CoA + Malonyl-[acyl-carrier protein]  (cytosol)
   Genes: fabD [Rv2243]
   KEGG R01626; MetaNetX MNXR101421

66. PHDCATA
   Acyl carrier protein + Phenol palmitic coenzyme A <=> CoA + Phenol palmitic acid ACP  (cytosol)
   MetaNetX MNXR102619

67. PLCD
   H2O + Phosphatidyl 1D myo inositol => 1,2-Diacyl-sn-glycerol (dihexadecanoyl, n-C16:0) + H+ + 1D-myo-Inositol 1-phosphate  (cytosol)
   Genes: Rv1755c
   MetaNetX MNXR102900

68. 3-oxoacid CoA-transferase (Succinyl-CoA: acetoacetate) (OCOAT1), EC 2.8.3.5
   Acetoacetate + Succinyl-CoA <=> Acetoacetyl-CoA + Succinate  (cytosol)
   Genes: scoB [Rv2503c] and scoA [Rv2504c]
   Rhea 25481, 25483; KEGG R00410; MetaNetX MNXR102148

69. TDMS1
   2 H+ + Methoxy mycolate (2 cyclopropanated rings) + Mycolate (2 cyclopropanated rings) + Trehalose => 2 H2O + Trehalose dimycolate (alpha mycolate + methoxymycolate)  (cytosol)
   MetaNetX MNXR104752

70. TMHAS1
   Trehalose dimycolate (alpha mycolate + methoxymycolate) + Trehalose dimycolate (alpha mycolate + methoxymycolate) + Trehalose => 2 H2O + Tetramycolyl hexaarabinoside (tdm1 + tdm2 +tre) (Mtb)  (cytosol)
   MetaNetX MNXR104892

71. TMHAS2
   Trehalose dimycolate (alpha mycolate + methoxymycolate) + Trehalose dimycolate (alpha mycolate + ketomycolate) + Trehalose => 2 H2O + Tetramycolyl hexaarabinoside (tdm1 + tdm3 + tre) (Mtb)  (cytosol)
   MetaNetX MNXR104893

72. TMHAS3
   Trehalose dimycolate (alpha mycolate + methoxymycolate) + Trehalose dimycolate (alpha mycolate + methoxymycolate) + Trehalose => 2 H2O + Tetramycolyl hexaarabinoside (tdm1 + tdm4 + tre) (Mtb)  (cytosol)
   MetaNetX MNXR104894

73. TDMS2
   2 H+ + Methoxy mycolate (1 cyclopropanated ring) + Mycolate (2 cyclopropanated rings) + Trehalose => 2 H2O + Trehalose dimycolate (alpha mycolate + methoxymycolate)  (cytosol)
   MetaNetX MNXR104753

74. TMHAS4
   Trehalose dimycolate (alpha mycolate + methoxymycolate) + Trehalose dimycolate (alpha mycolate + ketomycolate) + Trehalose => 2 H2O + Tetramycolyl hexaarabinoside (tdm2 + tdm3 + tre) (Mtb)  (cytosol)
   MetaNetX MNXR104895

75. TDMS3
   2 H+ + Keto mycolate (1 cyclopropanated rings) + Mycolate (2 cyclopropanated rings) + Trehalose => 2 H2O + Trehalose dimycolate (alpha mycolate + ketomycolate)  (cytosol)
   MetaNetX MNXR104754

76. TDMS4
   2 H+ + Keto mycolate (2 cyclopropanated rings) + Mycolate (2 cyclopropanated rings) + Trehalose => 2 H2O + Trehalose dimycolate (alpha mycolate + methoxymycolate)  (cytosol)
   MetaNetX MNXR104755

77. Phosphatidate phosphatase (n-C16:0) (PAPA160), EC 3.1.3.4
   H2O + 1,2-dihexadecanoyl-sn-glycerol 3-phosphate => 1,2-Diacyl-sn-glycerol (dihexadecanoyl, n-C16:0) + Phosphate  (cytosol)
   Genes: Rv1755c
   MetaNetX MNXR102350

78. FAD_20
   CoA + FAD + NAD+ + Nonadecan-1-ol-CoA => Acetyl-CoA + FADH2 + Heptadecanoyl-CoA + NADH  (cytosol)
   Genes: (fadE1 [Rv0131c] or fadE2 [Rv0154c] or Rv0215c or fadE4 [Rv0231] or fadE5 [Rv0244c] or fadE6 [Rv0271c] or fadE7 [Rv0400c] or fadE9 [Rv0752c] or fadE10 [Rv0873] or fadE12 [Rv0972c] or fadE13 [Rv0975c] or mbtN [Rv1346] or fadE15 [Rv1467c] or fadE16 [Rv1679] or fadE18 [Rv1933c] or fadE17 [Rv1934c] or fadE20 [Rv2724c] or fadE21 [Rv2789c] or fadE22 [Rv3061c] or fadE24 [Rv3139] or fadE23 [Rv3140] or fadE25 [Rv3274c] or fadE26 [Rv3504] or fadE27 [Rv3505] or fadE29 [Rv3543c] or fadE28 [Rv3544c] or fadE30 [Rv3560c] or fadE31 [Rv3562] or fadE32 [Rv3563] or fadE33 [Rv3564] or fadE34 [Rv3573c] or fadE36 [Rv3761c] or fadE35 [Rv3797] or fadE8 [Rv0672] or fadE19 [Rv2500c]) and (echA1 [Rv0222] or echA2 [Rv0456c] or echA3 [Rv0632c] or echA4 [Rv0673] or echA5 [Rv0675] or echA7 [Rv0971c] or echA8 [Rv1070c] or echA9 [Rv1071c] or echA11 [Rv1141c] or echA10 [Rv1142c] or echA12 [Rv1472] or echA13 [Rv1935c] or echA14 [Rv2486] or echA15 [Rv2679] or echA16 [Rv2831] or echA17 [Rv3039c] or echA19 [Rv3516] or echA20 [Rv3550] or echA21 [Rv3774] or echA6 [Rv0905] or Rv3374 or echA18 [Rv3373]) and (fadB2 [Rv0468] or fadB3 [Rv1715] or fadB5 [Rv1912c] or fadB4 [Rv3141]) and (fadA2 [Rv0243] or fadA3 [Rv1074c] or fadA5 [Rv3546] or fadA6 [Rv3556c] or fadA4 [Rv1323] or Rv0859)

79. FAD_21
   CoA + FAD + Heptadecanoyl-CoA + NAD+ => Acetyl-CoA + FADH2 + NADH + Pentadecanoyl-CoA  (cytosol)
   Genes: (fadE1 [Rv0131c] or fadE2 [Rv0154c] or Rv0215c or fadE4 [Rv0231] or fadE5 [Rv0244c] or fadE6 [Rv0271c] or fadE7 [Rv0400c] or fadE9 [Rv0752c] or fadE10 [Rv0873] or fadE12 [Rv0972c] or fadE13 [Rv0975c] or mbtN [Rv1346] or fadE15 [Rv1467c] or fadE16 [Rv1679] or fadE18 [Rv1933c] or fadE17 [Rv1934c] or fadE20 [Rv2724c] or fadE21 [Rv2789c] or fadE22 [Rv3061c] or fadE24 [Rv3139] or fadE23 [Rv3140] or fadE25 [Rv3274c] or fadE26 [Rv3504] or fadE27 [Rv3505] or fadE29 [Rv3543c] or fadE28 [Rv3544c] or fadE30 [Rv3560c] or fadE31 [Rv3562] or fadE32 [Rv3563] or fadE33 [Rv3564] or fadE34 [Rv3573c] or fadE36 [Rv3761c] or fadE35 [Rv3797] or fadE8 [Rv0672] or fadE19 [Rv2500c]) and (echA1 [Rv0222] or echA2 [Rv0456c] or echA3 [Rv0632c] or echA4 [Rv0673] or echA5 [Rv0675] or echA7 [Rv0971c] or echA8 [Rv1070c] or echA9 [Rv1071c] or echA11 [Rv1141c] or echA10 [Rv1142c] or echA12 [Rv1472] or echA13 [Rv1935c] or echA14 [Rv2486] or echA15 [Rv2679] or echA16 [Rv2831] or echA17 [Rv3039c] or echA19 [Rv3516] or echA20 [Rv3550] or echA21 [Rv3774] or echA6 [Rv0905] or Rv3374 or echA18 [Rv3373]) and (fadB2 [Rv0468] or fadB3 [Rv1715] or fadB5 [Rv1912c] or fadB4 [Rv3141]) and (fadA2 [Rv0243] or fadA3 [Rv1074c] or fadA5 [Rv3546] or fadA6 [Rv3556c] or fadA4 [Rv1323] or Rv0859)

80. FAD_22
   CoA + FAD + NAD+ + Pentadecanoyl-CoA => Acetyl-CoA + FADH2 + NADH + Tridecanoyl-CoA  (cytosol)
   Genes: (fadE1 [Rv0131c] or fadE2 [Rv0154c] or Rv0215c or fadE4 [Rv0231] or fadE5 [Rv0244c] or fadE6 [Rv0271c] or fadE7 [Rv0400c] or fadE9 [Rv0752c] or fadE10 [Rv0873] or fadE12 [Rv0972c] or fadE13 [Rv0975c] or mbtN [Rv1346] or fadE15 [Rv1467c] or fadE16 [Rv1679] or fadE18 [Rv1933c] or fadE17 [Rv1934c] or fadE20 [Rv2724c] or fadE21 [Rv2789c] or fadE22 [Rv3061c] or fadE24 [Rv3139] or fadE23 [Rv3140] or fadE25 [Rv3274c] or fadE26 [Rv3504] or fadE27 [Rv3505] or fadE29 [Rv3543c] or fadE28 [Rv3544c] or fadE30 [Rv3560c] or fadE31 [Rv3562] or fadE32 [Rv3563] or fadE33 [Rv3564] or fadE34 [Rv3573c] or fadE36 [Rv3761c] or fadE35 [Rv3797] or fadE8 [Rv0672] or fadE19 [Rv2500c]) and (echA1 [Rv0222] or echA2 [Rv0456c] or echA3 [Rv0632c] or echA4 [Rv0673] or echA5 [Rv0675] or echA7 [Rv0971c] or echA8 [Rv1070c] or echA9 [Rv1071c] or echA11 [Rv1141c] or echA10 [Rv1142c] or echA12 [Rv1472] or echA13 [Rv1935c] or echA14 [Rv2486] or echA15 [Rv2679] or echA16 [Rv2831] or echA17 [Rv3039c] or echA19 [Rv3516] or echA20 [Rv3550] or echA21 [Rv3774] or echA6 [Rv0905] or Rv3374 or echA18 [Rv3373]) and (fadB2 [Rv0468] or fadB3 [Rv1715] or fadB5 [Rv1912c] or fadB4 [Rv3141]) and (fadA2 [Rv0243] or fadA3 [Rv1074c] or fadA5 [Rv3546] or fadA6 [Rv3556c] or fadA4 [Rv1323] or Rv0859)

81. FAD_23
   CoA + FAD + NAD+ + Tridecanoyl-CoA => Acetyl-CoA + FADH2 + NADH + Undecanoyl Coenzyme A  (cytosol)
   Genes: (fadE1 [Rv0131c] or fadE2 [Rv0154c] or Rv0215c or fadE4 [Rv0231] or fadE5 [Rv0244c] or fadE6 [Rv0271c] or fadE7 [Rv0400c] or fadE9 [Rv0752c] or fadE10 [Rv0873] or fadE12 [Rv0972c] or fadE13 [Rv0975c] or mbtN [Rv1346] or fadE15 [Rv1467c] or fadE16 [Rv1679] or fadE18 [Rv1933c] or fadE17 [Rv1934c] or fadE20 [Rv2724c] or fadE21 [Rv2789c] or fadE22 [Rv3061c] or fadE24 [Rv3139] or fadE23 [Rv3140] or fadE25 [Rv3274c] or fadE26 [Rv3504] or fadE27 [Rv3505] or fadE29 [Rv3543c] or fadE28 [Rv3544c] or fadE30 [Rv3560c] or fadE31 [Rv3562] or fadE32 [Rv3563] or fadE33 [Rv3564] or fadE34 [Rv3573c] or fadE36 [Rv3761c] or fadE35 [Rv3797] or fadE8 [Rv0672] or fadE19 [Rv2500c]) and (echA1 [Rv0222] or echA2 [Rv0456c] or echA3 [Rv0632c] or echA4 [Rv0673] or echA5 [Rv0675] or echA7 [Rv0971c] or echA8 [Rv1070c] or echA9 [Rv1071c] or echA11 [Rv1141c] or echA10 [Rv1142c] or echA12 [Rv1472] or echA13 [Rv1935c] or echA14 [Rv2486] or echA15 [Rv2679] or echA16 [Rv2831] or echA17 [Rv3039c] or echA19 [Rv3516] or echA20 [Rv3550] or echA21 [Rv3774] or echA6 [Rv0905] or Rv3374 or echA18 [Rv3373]) and (fadB2 [Rv0468] or fadB3 [Rv1715] or fadB5 [Rv1912c] or fadB4 [Rv3141]) and (fadA2 [Rv0243] or fadA3 [Rv1074c] or fadA5 [Rv3546] or fadA6 [Rv3556c] or fadA4 [Rv1323] or Rv0859)

82. FAD_24
   CoA + FAD + NAD+ + Undecanoyl Coenzyme A => Acetyl-CoA + FADH2 + NADH + Nonanoyl-CoA  (cytosol)
   Genes: (fadE1 [Rv0131c] or fadE2 [Rv0154c] or Rv0215c or fadE4 [Rv0231] or fadE5 [Rv0244c] or fadE6 [Rv0271c] or fadE7 [Rv0400c] or fadE9 [Rv0752c] or fadE10 [Rv0873] or fadE12 [Rv0972c] or fadE13 [Rv0975c] or mbtN [Rv1346] or fadE15 [Rv1467c] or fadE16 [Rv1679] or fadE18 [Rv1933c] or fadE17 [Rv1934c] or fadE20 [Rv2724c] or fadE21 [Rv2789c] or fadE22 [Rv3061c] or fadE24 [Rv3139] or fadE23 [Rv3140] or fadE25 [Rv3274c] or fadE26 [Rv3504] or fadE27 [Rv3505] or fadE29 [Rv3543c] or fadE28 [Rv3544c] or fadE30 [Rv3560c] or fadE31 [Rv3562] or fadE32 [Rv3563] or fadE33 [Rv3564] or fadE34 [Rv3573c] or fadE36 [Rv3761c] or fadE35 [Rv3797] or fadE8 [Rv0672] or fadE19 [Rv2500c]) and (echA1 [Rv0222] or echA2 [Rv0456c] or echA3 [Rv0632c] or echA4 [Rv0673] or echA5 [Rv0675] or echA7 [Rv0971c] or echA8 [Rv1070c] or echA9 [Rv1071c] or echA11 [Rv1141c] or echA10 [Rv1142c] or echA12 [Rv1472] or echA13 [Rv1935c] or echA14 [Rv2486] or echA15 [Rv2679] or echA16 [Rv2831] or echA17 [Rv3039c] or echA19 [Rv3516] or echA20 [Rv3550] or echA21 [Rv3774] or echA6 [Rv0905] or Rv3374 or echA18 [Rv3373]) and (fadB2 [Rv0468] or fadB3 [Rv1715] or fadB5 [Rv1912c] or fadB4 [Rv3141]) and (fadA2 [Rv0243] or fadA3 [Rv1074c] or fadA5 [Rv3546] or fadA6 [Rv3556c] or fadA4 [Rv1323] or Rv0859)

83. FAD_25
   CoA + FAD + NAD+ + Nonanoyl-CoA => Acetyl-CoA + FADH2 + Heptanoyl Coenzyme A + NADH  (cytosol)
   Genes: (fadE1 [Rv0131c] or fadE2 [Rv0154c] or Rv0215c or fadE4 [Rv0231] or fadE5 [Rv0244c] or fadE6 [Rv0271c] or fadE7 [Rv0400c] or fadE9 [Rv0752c] or fadE10 [Rv0873] or fadE12 [Rv0972c] or fadE13 [Rv0975c] or mbtN [Rv1346] or fadE15 [Rv1467c] or fadE16 [Rv1679] or fadE18 [Rv1933c] or fadE17 [Rv1934c] or fadE20 [Rv2724c] or fadE21 [Rv2789c] or fadE22 [Rv3061c] or fadE24 [Rv3139] or fadE23 [Rv3140] or fadE25 [Rv3274c] or fadE26 [Rv3504] or fadE27 [Rv3505] or fadE29 [Rv3543c] or fadE28 [Rv3544c] or fadE30 [Rv3560c] or fadE31 [Rv3562] or fadE32 [Rv3563] or fadE33 [Rv3564] or fadE34 [Rv3573c] or fadE36 [Rv3761c] or fadE35 [Rv3797] or fadE8 [Rv0672] or fadE19 [Rv2500c]) and (echA1 [Rv0222] or echA2 [Rv0456c] or echA3 [Rv0632c] or echA4 [Rv0673] or echA5 [Rv0675] or echA7 [Rv0971c] or echA8 [Rv1070c] or echA9 [Rv1071c] or echA11 [Rv1141c] or echA10 [Rv1142c] or echA12 [Rv1472] or echA13 [Rv1935c] or echA14 [Rv2486] or echA15 [Rv2679] or echA16 [Rv2831] or echA17 [Rv3039c] or echA19 [Rv3516] or echA20 [Rv3550] or echA21 [Rv3774] or echA6 [Rv0905] or Rv3374 or echA18 [Rv3373]) and (fadB2 [Rv0468] or fadB3 [Rv1715] or fadB5 [Rv1912c] or fadB4 [Rv3141]) and (fadA2 [Rv0243] or fadA3 [Rv1074c] or fadA5 [Rv3546] or fadA6 [Rv3556c] or fadA4 [Rv1323] or Rv0859)

84. FAD_26
   CoA + FAD + Heptanoyl Coenzyme A + NAD+ => Acetyl-CoA + FADH2 + NADH + Pentanoyl-CoA  (cytosol)
   Genes: (fadE1 [Rv0131c] or fadE2 [Rv0154c] or Rv0215c or fadE4 [Rv0231] or fadE5 [Rv0244c] or fadE6 [Rv0271c] or fadE7 [Rv0400c] or fadE9 [Rv0752c] or fadE10 [Rv0873] or fadE12 [Rv0972c] or fadE13 [Rv0975c] or mbtN [Rv1346] or fadE15 [Rv1467c] or fadE16 [Rv1679] or fadE18 [Rv1933c] or fadE17 [Rv1934c] or fadE20 [Rv2724c] or fadE21 [Rv2789c] or fadE22 [Rv3061c] or fadE24 [Rv3139] or fadE23 [Rv3140] or fadE25 [Rv3274c] or fadE26 [Rv3504] or fadE27 [Rv3505] or fadE29 [Rv3543c] or fadE28 [Rv3544c] or fadE30 [Rv3560c] or fadE31 [Rv3562] or fadE32 [Rv3563] or fadE33 [Rv3564] or fadE34 [Rv3573c] or fadE36 [Rv3761c] or fadE35 [Rv3797] or fadE8 [Rv0672] or fadE19 [Rv2500c]) and (echA1 [Rv0222] or echA2 [Rv0456c] or echA3 [Rv0632c] or echA4 [Rv0673] or echA5 [Rv0675] or echA7 [Rv0971c] or echA8 [Rv1070c] or echA9 [Rv1071c] or echA11 [Rv1141c] or echA10 [Rv1142c] or echA12 [Rv1472] or echA13 [Rv1935c] or echA14 [Rv2486] or echA15 [Rv2679] or echA16 [Rv2831] or echA17 [Rv3039c] or echA19 [Rv3516] or echA20 [Rv3550] or echA21 [Rv3774] or echA6 [Rv0905] or Rv3374 or echA18 [Rv3373]) and (fadB2 [Rv0468] or fadB3 [Rv1715] or fadB5 [Rv1912c] or fadB4 [Rv3141]) and (fadA2 [Rv0243] or fadA3 [Rv1074c] or fadA5 [Rv3546] or fadA6 [Rv3556c] or fadA4 [Rv1323] or Rv0859)

85. FAD_27
   CoA + FAD + NAD+ + Pentanoyl-CoA => Acetyl-CoA + FADH2 + NADH + Propanoyl-CoA  (cytosol)
   Genes: (fadE1 [Rv0131c] or fadE2 [Rv0154c] or Rv0215c or fadE4 [Rv0231] or fadE5 [Rv0244c] or fadE6 [Rv0271c] or fadE7 [Rv0400c] or fadE9 [Rv0752c] or fadE10 [Rv0873] or fadE12 [Rv0972c] or fadE13 [Rv0975c] or mbtN [Rv1346] or fadE15 [Rv1467c] or fadE16 [Rv1679] or fadE18 [Rv1933c] or fadE17 [Rv1934c] or fadE20 [Rv2724c] or fadE21 [Rv2789c] or fadE22 [Rv3061c] or fadE24 [Rv3139] or fadE23 [Rv3140] or fadE25 [Rv3274c] or fadE26 [Rv3504] or fadE27 [Rv3505] or fadE29 [Rv3543c] or fadE28 [Rv3544c] or fadE30 [Rv3560c] or fadE31 [Rv3562] or fadE32 [Rv3563] or fadE33 [Rv3564] or fadE34 [Rv3573c] or fadE36 [Rv3761c] or fadE35 [Rv3797] or fadE8 [Rv0672] or fadE19 [Rv2500c]) and (echA1 [Rv0222] or echA2 [Rv0456c] or echA3 [Rv0632c] or echA4 [Rv0673] or echA5 [Rv0675] or echA7 [Rv0971c] or echA8 [Rv1070c] or echA9 [Rv1071c] or echA11 [Rv1141c] or echA10 [Rv1142c] or echA12 [Rv1472] or echA13 [Rv1935c] or echA14 [Rv2486] or echA15 [Rv2679] or echA16 [Rv2831] or echA17 [Rv3039c] or echA19 [Rv3516] or echA20 [Rv3550] or echA21 [Rv3774] or echA6 [Rv0905] or Rv3374 or echA18 [Rv3373]) and (fadB2 [Rv0468] or fadB3 [Rv1715] or fadB5 [Rv1912c] or fadB4 [Rv3141]) and (fadA2 [Rv0243] or fadA3 [Rv1074c] or fadA5 [Rv3546] or fadA6 [Rv3556c] or fadA4 [Rv1323] or Rv0859)

86. FAD_1
   CoA + FAD + NAD+ + Octacosanoyl-CoA => Acetyl-CoA + FADH2 + Hexsanoyl-CoA + NADH  (cytosol)
   Genes: (fadE1 [Rv0131c] or fadE2 [Rv0154c] or Rv0215c or fadE4 [Rv0231] or fadE5 [Rv0244c] or fadE6 [Rv0271c] or fadE7 [Rv0400c] or fadE9 [Rv0752c] or fadE10 [Rv0873] or fadE12 [Rv0972c] or fadE13 [Rv0975c] or mbtN [Rv1346] or fadE15 [Rv1467c] or fadE16 [Rv1679] or fadE18 [Rv1933c] or fadE17 [Rv1934c] or fadE20 [Rv2724c] or fadE21 [Rv2789c] or fadE22 [Rv3061c] or fadE24 [Rv3139] or fadE23 [Rv3140] or fadE25 [Rv3274c] or fadE26 [Rv3504] or fadE27 [Rv3505] or fadE29 [Rv3543c] or fadE28 [Rv3544c] or fadE30 [Rv3560c] or fadE31 [Rv3562] or fadE32 [Rv3563] or fadE33 [Rv3564] or fadE34 [Rv3573c] or fadE36 [Rv3761c] or fadE35 [Rv3797] or fadE8 [Rv0672] or fadE19 [Rv2500c]) and (echA1 [Rv0222] or echA2 [Rv0456c] or echA3 [Rv0632c] or echA4 [Rv0673] or echA5 [Rv0675] or echA7 [Rv0971c] or echA8 [Rv1070c] or echA9 [Rv1071c] or echA11 [Rv1141c] or echA10 [Rv1142c] or echA12 [Rv1472] or echA13 [Rv1935c] or echA14 [Rv2486] or echA15 [Rv2679] or echA16 [Rv2831] or echA17 [Rv3039c] or echA19 [Rv3516] or echA20 [Rv3550] or echA21 [Rv3774] or echA6 [Rv0905] or Rv3374 or echA18 [Rv3373]) and (fadB2 [Rv0468] or fadB3 [Rv1715] or fadB5 [Rv1912c] or fadB4 [Rv3141]) and (fadA2 [Rv0243] or fadA3 [Rv1074c] or fadA5 [Rv3546] or fadA6 [Rv3556c] or fadA4 [Rv1323] or Rv0859)

87. FAD_2
   CoA + FAD + Hexsanoyl-CoA + NAD+ => Acetyl-CoA + FADH2 + NADH + Tetsanoyl-CoA  (cytosol)
   Genes: (fadE1 [Rv0131c] or fadE2 [Rv0154c] or Rv0215c or fadE4 [Rv0231] or fadE5 [Rv0244c] or fadE6 [Rv0271c] or fadE7 [Rv0400c] or fadE9 [Rv0752c] or fadE10 [Rv0873] or fadE12 [Rv0972c] or fadE13 [Rv0975c] or mbtN [Rv1346] or fadE15 [Rv1467c] or fadE16 [Rv1679] or fadE18 [Rv1933c] or fadE17 [Rv1934c] or fadE20 [Rv2724c] or fadE21 [Rv2789c] or fadE22 [Rv3061c] or fadE24 [Rv3139] or fadE23 [Rv3140] or fadE25 [Rv3274c] or fadE26 [Rv3504] or fadE27 [Rv3505] or fadE29 [Rv3543c] or fadE28 [Rv3544c] or fadE30 [Rv3560c] or fadE31 [Rv3562] or fadE32 [Rv3563] or fadE33 [Rv3564] or fadE34 [Rv3573c] or fadE36 [Rv3761c] or fadE35 [Rv3797] or fadE8 [Rv0672] or fadE19 [Rv2500c]) and (echA1 [Rv0222] or echA2 [Rv0456c] or echA3 [Rv0632c] or echA4 [Rv0673] or echA5 [Rv0675] or echA7 [Rv0971c] or echA8 [Rv1070c] or echA9 [Rv1071c] or echA11 [Rv1141c] or echA10 [Rv1142c] or echA12 [Rv1472] or echA13 [Rv1935c] or echA14 [Rv2486] or echA15 [Rv2679] or echA16 [Rv2831] or echA17 [Rv3039c] or echA19 [Rv3516] or echA20 [Rv3550] or echA21 [Rv3774] or echA6 [Rv0905] or Rv3374 or echA18 [Rv3373]) and (fadB2 [Rv0468] or fadB3 [Rv1715] or fadB5 [Rv1912c] or fadB4 [Rv3141]) and (fadA2 [Rv0243] or fadA3 [Rv1074c] or fadA5 [Rv3546] or fadA6 [Rv3556c] or fadA4 [Rv1323] or Rv0859)

88. FAD_3
   CoA + FAD + NAD+ + Tetsanoyl-CoA => Acetyl-CoA + Docosanoyl-CoA + FADH2 + NADH  (cytosol)
   Genes: (fadE1 [Rv0131c] or fadE2 [Rv0154c] or Rv0215c or fadE4 [Rv0231] or fadE5 [Rv0244c] or fadE6 [Rv0271c] or fadE7 [Rv0400c] or fadE9 [Rv0752c] or fadE10 [Rv0873] or fadE12 [Rv0972c] or fadE13 [Rv0975c] or mbtN [Rv1346] or fadE15 [Rv1467c] or fadE16 [Rv1679] or fadE18 [Rv1933c] or fadE17 [Rv1934c] or fadE20 [Rv2724c] or fadE21 [Rv2789c] or fadE22 [Rv3061c] or fadE24 [Rv3139] or fadE23 [Rv3140] or fadE25 [Rv3274c] or fadE26 [Rv3504] or fadE27 [Rv3505] or fadE29 [Rv3543c] or fadE28 [Rv3544c] or fadE30 [Rv3560c] or fadE31 [Rv3562] or fadE32 [Rv3563] or fadE33 [Rv3564] or fadE34 [Rv3573c] or fadE36 [Rv3761c] or fadE35 [Rv3797] or fadE8 [Rv0672] or fadE19 [Rv2500c]) and (echA1 [Rv0222] or echA2 [Rv0456c] or echA3 [Rv0632c] or echA4 [Rv0673] or echA5 [Rv0675] or echA7 [Rv0971c] or echA8 [Rv1070c] or echA9 [Rv1071c] or echA11 [Rv1141c] or echA10 [Rv1142c] or echA12 [Rv1472] or echA13 [Rv1935c] or echA14 [Rv2486] or echA15 [Rv2679] or echA16 [Rv2831] or echA17 [Rv3039c] or echA19 [Rv3516] or echA20 [Rv3550] or echA21 [Rv3774] or echA6 [Rv0905] or Rv3374 or echA18 [Rv3373]) and (fadB2 [Rv0468] or fadB3 [Rv1715] or fadB5 [Rv1912c] or fadB4 [Rv3141]) and (fadA2 [Rv0243] or fadA3 [Rv1074c] or fadA5 [Rv3546] or fadA6 [Rv3556c] or fadA4 [Rv1323] or Rv0859)

89. FAD_4
   CoA + Docosanoyl-CoA + FAD + NAD+ => Acetyl-CoA + 1-eicosanoyl-CoA + FADH2 + NADH  (cytosol)
   Genes: (fadE1 [Rv0131c] or fadE2 [Rv0154c] or Rv0215c or fadE4 [Rv0231] or fadE5 [Rv0244c] or fadE6 [Rv0271c] or fadE7 [Rv0400c] or fadE9 [Rv0752c] or fadE10 [Rv0873] or fadE12 [Rv0972c] or fadE13 [Rv0975c] or mbtN [Rv1346] or fadE15 [Rv1467c] or fadE16 [Rv1679] or fadE18 [Rv1933c] or fadE17 [Rv1934c] or fadE20 [Rv2724c] or fadE21 [Rv2789c] or fadE22 [Rv3061c] or fadE24 [Rv3139] or fadE23 [Rv3140] or fadE25 [Rv3274c] or fadE26 [Rv3504] or fadE27 [Rv3505] or fadE29 [Rv3543c] or fadE28 [Rv3544c] or fadE30 [Rv3560c] or fadE31 [Rv3562] or fadE32 [Rv3563] or fadE33 [Rv3564] or fadE34 [Rv3573c] or fadE36 [Rv3761c] or fadE35 [Rv3797] or fadE8 [Rv0672] or fadE19 [Rv2500c]) and (echA1 [Rv0222] or echA2 [Rv0456c] or echA3 [Rv0632c] or echA4 [Rv0673] or echA5 [Rv0675] or echA7 [Rv0971c] or echA8 [Rv1070c] or echA9 [Rv1071c] or echA11 [Rv1141c] or echA10 [Rv1142c] or echA12 [Rv1472] or echA13 [Rv1935c] or echA14 [Rv2486] or echA15 [Rv2679] or echA16 [Rv2831] or echA17 [Rv3039c] or echA19 [Rv3516] or echA20 [Rv3550] or echA21 [Rv3774] or echA6 [Rv0905] or Rv3374 or echA18 [Rv3373]) and (fadB2 [Rv0468] or fadB3 [Rv1715] or fadB5 [Rv1912c] or fadB4 [Rv3141]) and (fadA2 [Rv0243] or fadA3 [Rv1074c] or fadA5 [Rv3546] or fadA6 [Rv3556c] or fadA4 [Rv1323] or Rv0859)

90. FAD_5
   CoA + 1-eicosanoyl-CoA + FAD + NAD+ => Acetyl-CoA + FADH2 + NADH + Octadecanoyl-CoA  (cytosol)
   Genes: (fadE1 [Rv0131c] or fadE2 [Rv0154c] or Rv0215c or fadE4 [Rv0231] or fadE5 [Rv0244c] or fadE6 [Rv0271c] or fadE7 [Rv0400c] or fadE9 [Rv0752c] or fadE10 [Rv0873] or fadE12 [Rv0972c] or fadE13 [Rv0975c] or mbtN [Rv1346] or fadE15 [Rv1467c] or fadE16 [Rv1679] or fadE18 [Rv1933c] or fadE17 [Rv1934c] or fadE20 [Rv2724c] or fadE21 [Rv2789c] or fadE22 [Rv3061c] or fadE24 [Rv3139] or fadE23 [Rv3140] or fadE25 [Rv3274c] or fadE26 [Rv3504] or fadE27 [Rv3505] or fadE29 [Rv3543c] or fadE28 [Rv3544c] or fadE30 [Rv3560c] or fadE31 [Rv3562] or fadE32 [Rv3563] or fadE33 [Rv3564] or fadE34 [Rv3573c] or fadE36 [Rv3761c] or fadE35 [Rv3797] or fadE8 [Rv0672] or fadE19 [Rv2500c]) and (echA1 [Rv0222] or echA2 [Rv0456c] or echA3 [Rv0632c] or echA4 [Rv0673] or echA5 [Rv0675] or echA7 [Rv0971c] or echA8 [Rv1070c] or echA9 [Rv1071c] or echA11 [Rv1141c] or echA10 [Rv1142c] or echA12 [Rv1472] or echA13 [Rv1935c] or echA14 [Rv2486] or echA15 [Rv2679] or echA16 [Rv2831] or echA17 [Rv3039c] or echA19 [Rv3516] or echA20 [Rv3550] or echA21 [Rv3774] or echA6 [Rv0905] or Rv3374 or echA18 [Rv3373]) and (fadB2 [Rv0468] or fadB3 [Rv1715] or fadB5 [Rv1912c] or fadB4 [Rv3141]) and (fadA2 [Rv0243] or fadA3 [Rv1074c] or fadA5 [Rv3546] or fadA6 [Rv3556c] or fadA4 [Rv1323] or Rv0859)

91. FAD_6
   CoA + FAD + NAD+ + Octadecanoyl-CoA => Acetyl-CoA + FADH2 + Hexadecanoyl-CoA + NADH  (cytosol)
   Genes: (fadE1 [Rv0131c] or fadE2 [Rv0154c] or Rv0215c or fadE4 [Rv0231] or fadE5 [Rv0244c] or fadE6 [Rv0271c] or fadE7 [Rv0400c] or fadE9 [Rv0752c] or fadE10 [Rv0873] or fadE12 [Rv0972c] or fadE13 [Rv0975c] or mbtN [Rv1346] or fadE15 [Rv1467c] or fadE16 [Rv1679] or fadE18 [Rv1933c] or fadE17 [Rv1934c] or fadE20 [Rv2724c] or fadE21 [Rv2789c] or fadE22 [Rv3061c] or fadE24 [Rv3139] or fadE23 [Rv3140] or fadE25 [Rv3274c] or fadE26 [Rv3504] or fadE27 [Rv3505] or fadE29 [Rv3543c] or fadE28 [Rv3544c] or fadE30 [Rv3560c] or fadE31 [Rv3562] or fadE32 [Rv3563] or fadE33 [Rv3564] or fadE34 [Rv3573c] or fadE36 [Rv3761c] or fadE35 [Rv3797] or fadE8 [Rv0672] or fadE19 [Rv2500c]) and (echA1 [Rv0222] or echA2 [Rv0456c] or echA3 [Rv0632c] or echA4 [Rv0673] or echA5 [Rv0675] or echA7 [Rv0971c] or echA8 [Rv1070c] or echA9 [Rv1071c] or echA11 [Rv1141c] or echA10 [Rv1142c] or echA12 [Rv1472] or echA13 [Rv1935c] or echA14 [Rv2486] or echA15 [Rv2679] or echA16 [Rv2831] or echA17 [Rv3039c] or echA19 [Rv3516] or echA20 [Rv3550] or echA21 [Rv3774] or echA6 [Rv0905] or Rv3374 or echA18 [Rv3373]) and (fadB2 [Rv0468] or fadB3 [Rv1715] or fadB5 [Rv1912c] or fadB4 [Rv3141]) and (fadA2 [Rv0243] or fadA3 [Rv1074c] or fadA5 [Rv3546] or fadA6 [Rv3556c] or fadA4 [Rv1323] or Rv0859)

92. FAD_7
   CoA + FAD + Hexadecanoyl-CoA + NAD+ => Acetyl-CoA + FADH2 + NADH + Tetradecanoyl-CoA (n-C14:0CoA)  (cytosol)
   Genes: (fadE1 [Rv0131c] or fadE2 [Rv0154c] or Rv0215c or fadE4 [Rv0231] or fadE5 [Rv0244c] or fadE6 [Rv0271c] or fadE7 [Rv0400c] or fadE9 [Rv0752c] or fadE10 [Rv0873] or fadE12 [Rv0972c] or fadE13 [Rv0975c] or mbtN [Rv1346] or fadE15 [Rv1467c] or fadE16 [Rv1679] or fadE18 [Rv1933c] or fadE17 [Rv1934c] or fadE20 [Rv2724c] or fadE21 [Rv2789c] or fadE22 [Rv3061c] or fadE24 [Rv3139] or fadE23 [Rv3140] or fadE25 [Rv3274c] or fadE26 [Rv3504] or fadE27 [Rv3505] or fadE29 [Rv3543c] or fadE28 [Rv3544c] or fadE30 [Rv3560c] or fadE31 [Rv3562] or fadE32 [Rv3563] or fadE33 [Rv3564] or fadE34 [Rv3573c] or fadE36 [Rv3761c] or fadE35 [Rv3797] or fadE8 [Rv0672] or fadE19 [Rv2500c]) and (echA1 [Rv0222] or echA2 [Rv0456c] or echA3 [Rv0632c] or echA4 [Rv0673] or echA5 [Rv0675] or echA7 [Rv0971c] or echA8 [Rv1070c] or echA9 [Rv1071c] or echA11 [Rv1141c] or echA10 [Rv1142c] or echA12 [Rv1472] or echA13 [Rv1935c] or echA14 [Rv2486] or echA15 [Rv2679] or echA16 [Rv2831] or echA17 [Rv3039c] or echA19 [Rv3516] or echA20 [Rv3550] or echA21 [Rv3774] or echA6 [Rv0905] or Rv3374 or echA18 [Rv3373]) and (fadB2 [Rv0468] or fadB3 [Rv1715] or fadB5 [Rv1912c] or fadB4 [Rv3141]) and (fadA2 [Rv0243] or fadA3 [Rv1074c] or fadA5 [Rv3546] or fadA6 [Rv3556c] or fadA4 [Rv1323] or Rv0859)